# RbsR regulon

Organism: Oenococcus oeni PSU-1
Source: RegPrecise 3
Regulator type: Transcription factor
Regulation mode: repressor
Size: 4 genes in 2 operons
Method: comparative genomics reconstruction; positions are relative to the first gene's start codon

Regulated operons:
Operon rbsR
  Site: TGTTGTAAACGTTTTAAGAA at -47 (score 5.1)
  rbsR (OEOE_0146): Transcriptional repressor of ribose utilization, LacI family
Operon rbsK-rbsD-rbsP
  Site: TTAGTAAAGCGTTTTACTTA at 25 (score 6.4)
  rbsK (OEOE_1612): Ribokinase (EC 2.7.1.15)
  rbsD (OEOE_1613): D-ribose pyranase (D-ribose mutarotase) (EC 5.5.1.n1)
  rbsP (OEOE_1614): Predicted ribose permease

Biological process: Ribose utilization
Effector: Ribose
Regulator family: LacI
Regulator locus tag: OEOE_0146
Regulog: RbsR - Lactobacillaceae
